Organism: Staphylococcus epidermidis ATCC 12228
Source: RegPrecise 3
Regulator type: RNA regulatory element
Size: 1 genes in 1 operons
Method: comparative genomics reconstruction; positions are relative to the first gene's start codon

Regulated operons:
- alaS. Element: AGTAAGTATAGAGAC... at -296 (score 77.6). Genes: alaS (SE1301): Alanyl-tRNA synthetase (EC 6.1.1.7).

Regulon: T-box(Ala) regulon
Biological process: Amino acid metabolism
Effector: Ala-tRNA
Regulator family: RF00230
Regulog: T-box(Ala) - Staphylococcaceae
